Mechanisms involved in SARS-CoV-2 infection delineating an ACE/ACE2-ATR1-Cholesterol-HDAC axis
MicroRNAs Bioinformatics Analyses Identifying HDAC Pathway as a Putative Target for Existing Anti‐COVID‐19 Therapeutics. Laura Teodori, et al. Front Pharmacol. 2020;11:582003. PMC7753186, F2

Mechanisms involved in SARS-CoV-2 infection delineating an ACE/ACE2-ATR1-Cholesterol-HDAC axis. SARS-CoV-2 infection occurs with ACE2 and S-protein interactions (facilitated by membrane cholesterol) reducing ACE2 availability. For this reason, excessive angiotensin II (ANG II) accumulates and then activates AT1R (Angiotensin II receptor type 1). The latter in turn stimulates HDAC to up-regulate ACE2 expression and synthesis facilitating SARS-CoV-2 infection. Angiotensin II and AT1R activity increase HDAC function activating inflammatory responses with relevant pathogenetic implications. During HDAC activation, histones are deacetylated and the increased availability of regenerated Acetyl-CoA can feed cholesterol synthesis.

Candidate Homo sapiens genes, from OCR of the figure and alias matching: ACE2, ACE, IL6
